palbociclib (part 1 of 2)
Homo sapiens, Comparative Toxicogenomics Database, MeSH C500026

Palbociclib results in decreased expression of mRNA:
- ANLN, ASF1B, AURKA, AURKB, BARD1, BIRC5, BORA, BUB1, CCNB1, CCNB2, CCNE2, CCNF, CDC20, CDC25A, CDC25C, CDC45, CDCA3, CDCA5, CDCA8, CDK1, CDKN3, CDT1, CENPA, CENPE, CENPF, CENPM, CEP55, CKAP2L, DEPDC1B, DHFRP2, DLGAP5, DONSON, E2F2, EXO1, EZH2, FAM111A, SACK1D, FANCI, FBXO5, FEN1, FOXM1, GINS2, GMNN, GPSM2, H4C3, HJURP, HMGB2, HMMR, INCENP, KIF11, KIF14, KIF15, KIF20A, KIF23, KIF2C, KIF4A, KIFC1, KNSTRN, KPNA2, LMNB1, MCM10, MCM7, MELK, NCAPD2, NCAPG, NCAPG2, NDC80, NEK2, NUSAP1, OIP5, PBK, PCLAF, PCNA, PHF19, PIMREG, PLK1, POLA2, POLE2, PRC1, PRIM1, PRR11, PSRC1, PTTG1, PTTG3P, RACGAP1, RAD51AP1, RFC5, RRM1, RRM2, SAPCD2, SMC4, SPC24, SPC25, STIL, STMN1, TK1, TMPO, TOP2A, TPX2, TROAP, TTK, TUBAP2, TUBB, TUBB4B, TYMS, UBE2C, UBE2T, UHRF1, ZWINT (PMID 22869556)
- CCNA2, RBL1, RNR2 (PMID 20100483)
- FANCE, RANBP1, TACC3 (PMID 28620137)
- FLT3, PIM1 (PMID 27099147)
- RB1 (PMID 26318986)
- TOP1 (PMID 24549232)

Palbociclib results in increased expression of mRNA:
- ABCA1, CCN1, CPA4, DENND6B, F3, IL20RB, LAMA3, LAMB3, LAMC2, MXD4, PORCN, PRSS23, RDH5, RPS29, SERPINE1, SLC16A4, TTC14 (PMID 22869556)
- APOE, GLS, SPARC (PMID 28620137)
- CDKN1B (PMID 17537993)

Palbociclib results in decreased expression of protein:
- CCNA2, RBL1, RNR2 (PMID 20100483)
- CDK2, MCM7, PCNA (PMID 20473330)
- EZH2, TOP2A, TYMS (PMID 20948315)
- FLT3, MYC (PMID 27099147)
- CCNE1 (PMID 23708653)
- CDKN1B (PMID 17537993)
- MKI67 (PMID 15542782)
- RB1 (PMID 26318986)
- TK1 (PMID 22170262)

Palbociclib results in increased expression of protein:
- CDH2, CDK4, CDKN2B, CTNNB1, SNAI2, VIM (PMID 22869556)
- CCND1, CCND3, CDK6, CDKN1A, CDKN1B (PMID 20473330)
- CCNE1 (PMID 17537993)
- ELN (PMID 21880723)

Palbociclib results in decreased phosphorylation of protein:
- CDK2 (PMID 20100483)
- FLT3 (PMID 27099147)
- H2AX (PMID 22751436)
- RB1 (PMID 15542782)
- RBL2 (PMID 26174628)

Palbociclib analog results in decreased expression of mRNA:
- CCNE2, CDK1, TK1, TOP2A (PMID 15542782)

Palbociclib results in increased phosphorylation of protein:
- AKT1 (PMID 24986516)
- RB1 (PMID 23138228)

Palbociclib results in decreased activity of protein:
- CDK2 (PMID 17537993)
- CDK4 (PMID 24795392)

Palbociclib results in decreased cleavage of protein:
- CASP3 (PMID 22751436)

Palbociclib results in increased cleavage of protein:
- CASP3 (PMID 27099147)

Palbociclib affects the localization of protein:
- CDH1 (PMID 22869556)

Palbociclib results in increased secretion of protein:
- GPT (PMID 29655783)

Palbociclib affects the phosphorylation of protein:
- RB1 (PMID 21880723)

Palbociclib results in increased activity of protein:
- TGFB1 (PMID 22869556)

Interactions in context:
- BMS 754807 inhibits the reaction [palbociclib results in increased phosphorylation of AKT1 protein] (PMID 24986516)
- palbociclib promotes the reaction [idelalisib results in decreased phosphorylation of AKT1 protein] (PMID 23676220)
- palbociclib inhibits the reaction [Camptothecin results in increased activity of CASP3 protein] (PMID 22302033)
- palbociclib inhibits the reaction [Carboplatin results in increased activity of CASP3 protein] (PMID 22302033)
- palbociclib inhibits the reaction [Doxorubicin results in increased activity of CASP3 protein] (PMID 22302033)
- palbociclib inhibits the reaction [Doxorubicin results in increased cleavage of CASP3 protein] (PMID 22751436)
- palbociclib inhibits the reaction [Etoposide results in increased activity of CASP3 protein] (PMID 22302033)
- palbociclib inhibits the reaction [Paclitaxel results in increased activity of CASP3 protein] (PMID 22302033)
- [palbociclib results in increased susceptibility to idelalisib] which results in increased cleavage of CASP3 protein (PMID 23676220)
- palbociclib inhibits the reaction [Camptothecin results in increased activity of CASP7 protein] (PMID 22302033)
- palbociclib inhibits the reaction [Carboplatin results in increased activity of CASP7 protein] (PMID 22302033)
- palbociclib inhibits the reaction [Doxorubicin results in increased activity of CASP7 protein] (PMID 22302033)
- palbociclib inhibits the reaction [Etoposide results in increased activity of CASP7 protein] (PMID 22302033)
- palbociclib inhibits the reaction [Paclitaxel results in increased activity of CASP7 protein] (PMID 22302033)
- E2F2 protein inhibits the reaction [palbociclib results in decreased expression of CCNA2 protein] (PMID 20100483)
- palbociclib inhibits the reaction [Doxorubicin results in increased expression of CCNA2 protein] (PMID 22751436)
- palbociclib inhibits the reaction [RBL1 protein binds to CCNA2 promoter] (PMID 20100483)
- palbociclib promotes the reaction [RB1 protein binds to CCNA2 promoter] (PMID 21367843)
- RB1 protein affects the reaction [palbociclib inhibits the reaction [Doxorubicin results in increased expression of CCNA2 protein]] (PMID 22751436)
- RB1 protein affects the reaction [palbociclib inhibits the reaction [RBL1 protein binds to CCNA2 promoter]] (PMID 20100483)
- RB1 protein affects the reaction [palbociclib results in decreased expression of CCNA2 protein] (PMID 20473330)
- [BMS 754807 co-treated with palbociclib] results in increased expression of CCND1 protein (PMID 24986516)
- CCND1 gene results in decreased susceptibility to palbociclib (PMID 21278246)
- Doxorubicin inhibits the reaction [palbociclib results in increased expression of CCND1 protein] (PMID 22751436)
- palbociclib inhibits the reaction [[CDK4 protein binds to CCND1 protein] which results in increased phosphorylation of SHOX2 protein] (PMID 22094256)
- palbociclib promotes the reaction [CCND1 protein binds to CDKN1B protein binds to CDK4 protein] (PMID 20473330)
- palbociclib promotes the reaction [CDK4 protein binds to CCND1 protein] (PMID 23708653)
- palbociclib inhibits the reaction [[CDK6 protein binds to CCND3 protein] which results in increased phosphorylation of MEF2D protein] (PMID 22094256)
- palbociclib inhibits the reaction [[CDK6 protein binds to CCND3 protein] which results in increased phosphorylation of RB1 protein] (PMID 22094256)
- palbociclib inhibits the reaction [[CDK6 protein binds to CCND3 protein] which results in increased phosphorylation of RBL2 protein] (PMID 22094256)
- palbociclib inhibits the reaction [[CDK6 protein binds to CCND3 protein] which results in increased phosphorylation of SENP3 protein] (PMID 22094256)
- palbociclib inhibits the reaction [[CDK6 protein binds to CCND3 protein] which results in increased phosphorylation of ZEB1 protein] (PMID 22094256)
- CCNE1 protein results in decreased susceptibility to palbociclib (PMID 21278246)
- palbociclib inhibits the reaction [CDC37 protein binds to CDK4 protein] (PMID 29091774)
- palbociclib inhibits the reaction [CDC37 protein binds to CDK6 protein] (PMID 29091774)
- CDH1 protein affects the reaction [palbociclib results in decreased expression of FOXM1 protein] (PMID 22094256)
- 2-(5-benzo(1,3)dioxol-5-yl-2-tert-butyl-3H-imidazol-4-yl)-6-methylpyridine hydrochloride inhibits the reaction [palbociclib results in increased expression of CDH2 protein] (PMID 22869556)
- palbociclib results in increased phosphorylation of and results in increased expression of CDK2 protein (PMID 21880723)
- CDK4 protein results in decreased susceptibility to palbociclib (PMID 22711607)
- CDK4 protein results in increased susceptibility to palbociclib (PMID 22761470)
- CDKN2A gene modified form affects the susceptibility to palbociclib (PMID 24495407)
- CDKN2A gene mutant form affects the susceptibility to palbociclib (PMID 24495407)
- CDKN2A gene mutant form results in increased susceptibility to palbociclib (PMID 21278246)
- CDKN2A protein affects the susceptibility to palbociclib (PMID 24495407)
- [CDKN2A protein co-treated with CDKN2C protein] affects the susceptibility to palbociclib (PMID 20534551)
- CDKN2A protein results in decreased susceptibility to palbociclib (PMID 21278246, 22711607)
- 2-(5-benzo(1,3)dioxol-5-yl-2-tert-butyl-3H-imidazol-4-yl)-6-methylpyridine hydrochloride inhibits the reaction [palbociclib results in increased expression of CDKN2B protein] (PMID 22869556)
- CDKN2B protein results in decreased susceptibility to palbociclib (PMID 22711607)
- 2-(5-benzo(1,3)dioxol-5-yl-2-tert-butyl-3H-imidazol-4-yl)-6-methylpyridine hydrochloride inhibits the reaction [palbociclib results in increased expression of CTNNB1 protein] (PMID 22869556)
- palbociclib inhibits the reaction [Doxorubicin results in increased expression of E2F1 protein] (PMID 22751436)
- RB1 protein affects the reaction [palbociclib inhibits the reaction [Doxorubicin results in increased expression of E2F1 protein]] (PMID 22751436)
- E2F2 protein inhibits the reaction [palbociclib results in decreased expression of RNR2 protein] (PMID 20100483)
- E2F2 protein inhibits the reaction [palbociclib results in decreased phosphorylation of RB1 protein] (PMID 20473330)
- FLT3 protein affects the susceptibility to palbociclib (PMID 27099147)
- [FLT3 protein affects the susceptibility to palbociclib] which results in decreased expression of FLT3 protein (PMID 27099147)
- benzyloxycarbonylleucyl-leucyl-leucine aldehyde inhibits the reaction [palbociclib results in decreased expression of FOXM1 protein] (PMID 22094256)
- palbociclib results in decreased expression of and results in decreased activity of FOXM1 protein (PMID 22094256)
- Doxorubicin inhibits the reaction [palbociclib results in decreased phosphorylation of H2AX protein] (PMID 22751436)
- palbociclib inhibits the reaction [Camptothecin results in increased expression of H2AX protein] (PMID 22302033)
- palbociclib inhibits the reaction [Carboplatin results in increased expression of H2AX protein] (PMID 22302033)
- palbociclib inhibits the reaction [Doxorubicin results in increased expression of H2AX protein] (PMID 22302033)
- palbociclib inhibits the reaction [Etoposide results in increased expression of H2AX protein] (PMID 22302033)
- palbociclib inhibits the reaction [Paclitaxel results in increased expression of H2AX protein] (PMID 22302033)
- RB1 protein affects the reaction [palbociclib results in decreased phosphorylation of H2AX protein] (PMID 22751436)
- [BMS 754807 co-treated with palbociclib] results in decreased phosphorylation of IGF1R protein (PMID 24986516)
- palbociclib promotes the reaction [Dihydrotestosterone results in increased expression of KLK2 mRNA] (PMID 23708653)
- palbociclib promotes the reaction [Dihydrotestosterone results in increased expression of KLK3 mRNA] (PMID 23708653)
- RB1 protein affects the reaction [palbociclib results in decreased expression of MCM7 protein] (PMID 20473330)
- Doxorubicin promotes the reaction [palbociclib results in decreased expression of MKI67 protein] (PMID 22751436)
- RB1 protein affects the reaction [palbociclib results in decreased expression of MKI67 protein] (PMID 28620137)
- palbociclib inhibits the reaction [Doxorubicin results in increased cleavage of PARP1 protein] (PMID 22751436)
- [palbociclib results in increased susceptibility to idelalisib] which results in increased cleavage of PARP1 protein (PMID 23676220)
- RB1 protein affects the reaction [palbociclib inhibits the reaction [Doxorubicin results in increased cleavage of PARP1 protein]] (PMID 22751436)
- palbociclib inhibits the reaction [[PDGFB protein binds to PDGFB protein] inhibits the reaction [RB1 protein binds to SP1 protein]] (PMID 21880723)
- palbociclib inhibits the reaction [RBL1 protein binds to PLK1 promoter] (PMID 20100483)
- RB1 protein affects the reaction [palbociclib inhibits the reaction [RBL1 protein binds to PLK1 promoter]] (PMID 20100483)
- BMS 754807 promotes the reaction [palbociclib results in decreased phosphorylation of RB1 protein] (PMID 24986516)
- palbociclib affects the reaction [RB1 mutant form results in increased expression of RBL2 protein] (PMID 20473330)
- palbociclib inhibits the reaction [bisphenol S results in increased phosphorylation of RB1 protein] (PMID 30684532)
- palbociclib promotes the reaction [RB1 protein binds to SP1 protein] (PMID 21880723)
- palbociclib results in decreased phosphorylation of and results in decreased expression of RB1 protein (PMID 20473330, 21278246, 22869556)
- RB1 gene mutant form results in decreased susceptibility to palbociclib (PMID 21278246)
- RB1 mutant form results in decreased susceptibility to palbociclib (PMID 24986516)
- RB1 protein affects the reaction palbociclib (PMID 25221644)
- RB1 protein affects the reaction [palbociclib inhibits the reaction [Doxorubicin results in increased expression of TOP2A protein]] (PMID 22751436)
- RB1 protein affects the reaction [palbociclib inhibits the reaction [RBL1 protein binds to RNR2 promoter]] (PMID 20100483)
- RB1 protein affects the reaction [palbociclib promotes the reaction [Cycloheximide results in decreased expression of RBL1 protein]] (PMID 20100483)
- RB1 protein affects the reaction [palbociclib results in decreased expression of RBL1 protein] (PMID 20100483)
- RB1 protein affects the reaction [palbociclib results in decreased phosphorylation of RB1 protein] (PMID 22761470)
- RB1 protein affects the susceptibility to palbociclib (PMID 20354191, 20473330, 20534551)
- RB1 protein results in increased susceptibility to palbociclib (PMID 21278246, 23708653)
- benzyloxycarbonylleucyl-leucyl-leucine aldehyde inhibits the reaction [palbociclib results in decreased expression of RBL1 protein] (PMID 20100483)
- palbociclib inhibits the reaction [RBL1 protein binds to RNR2 promoter] (PMID 20100483)
- palbociclib promotes the reaction [benzyloxycarbonylleucyl-leucyl-leucine aldehyde results in increased ubiquitination of RBL1 protein] (PMID 20100483)
- palbociclib promotes the reaction [Cycloheximide results in decreased expression of RBL1 protein] (PMID 20100483)
- palbociclib results in decreased phosphorylation of and results in decreased expression of RBL1 protein (PMID 20100483)
- palbociclib results in decreased phosphorylation of and results in increased expression of RBL2 protein (PMID 20100483)
- palbociclib results in increased expression of and results in increased stability of RBL2 protein (PMID 20473330)
- palbociclib promotes the reaction [BMS 754807 results in decreased phosphorylation of RPS6KB1 protein] (PMID 24986516)
- 2-(5-benzo(1,3)dioxol-5-yl-2-tert-butyl-3H-imidazol-4-yl)-6-methylpyridine hydrochloride inhibits the reaction [palbociclib results in increased expression of SNAI2 protein] (PMID 22869556)
- palbociclib results in decreased expression of and results in decreased phosphorylation of STAT5 protein (PMID 27099147)
- palbociclib promotes the reaction [Dihydrotestosterone results in increased expression of TMPRSS2 mRNA] (PMID 23708653)
- palbociclib inhibits the reaction [Doxorubicin results in increased expression of TOP2A protein] (PMID 22751436)
- TP53 protein mutant form results in decreased susceptibility to palbociclib (PMID 21278246)

Effects on cell and tissue processes:
- palbociclib results in increased activation of cysteine-type endopeptidase activity involved in apoptotic process, in Hepatocytes, Cells, Cultured (PMID 29655783)
- benzyloxycarbonyl-valyl-alanyl-aspartic acid analog inhibits the reaction [palbociclib results in increased apoptotic process], in Blood, Cell Line, Tumor (PMID 27099147)
- [FLT3 protein affects the susceptibility to palbociclib] which affects apoptotic process, in Blood, Cell Line, Tumor (PMID 27099147)
- palbociclib affects apoptotic process, in Blood, Cell Line, Tumor (PMID 26873845)
- palbociclib promotes the reaction [5-((5-fluoro-2-oxo-1,2-dihydro-3H-indol-3-ylidene)methyl)-N-(2-hydroxy-3-morpholin-4-ylpropyl)-2,4-dimethyl-1H-pyrrole-3-carboxamide results in increased apoptotic process], in Blood, Cell Line, Tumor (PMID 17537993)
- palbociclib promotes the reaction [(+)-JQ1 compound results in increased apoptotic process], in Lymphocytes, Cell Line, Tumor (PMID 26254443)
- palbociclib promotes the reaction [(+)-JQ1 compound results in increased apoptotic process], in Lymphocytes, Tumor Cells, Cultured (PMID 26254443)
- palbociclib results in increased apoptotic process, in Ovary, Cell Line, Tumor (PMID 21278246)
- palbociclib results in increased apoptotic process, in Blood, Cell Line, Tumor (PMID 27099147)
- [palbociclib results in increased susceptibility to quizartinib] which results in increased apoptotic process, in Blood, Cell Line, Tumor (PMID 27099147)
- [palbociclib results in increased susceptibility to tandutinib] which results in increased apoptotic process, in Blood, Cell Line, Tumor (PMID 27099147)
- palbociclib results in decreased ATP biosynthetic process, in Hepatocytes, Cells, Cultured (PMID 29655783)
- palbociclib inhibits the reaction [bafilomycin A1 results in increased cell death], in Urinary Bladder, Cell Line, Tumor (PMID 26853465)
- palbociclib inhibits the reaction [Chloroquine results in increased cell death], in Urinary Bladder, Cell Line, Tumor (PMID 26853465)
- palbociclib promotes the reaction [SGI 1776 results in increased cell death], in Blood, Cell Line, Tumor (PMID 27099147)
- palbociclib results in increased cell death, in Breast, Cell Line, Tumor (PMID 20473330)
- palbociclib results in increased cell death, in Blood, Cell Line, Tumor (PMID 27099147)
- palbociclib results in increased cell death, in Blood, Tumor Cells, Cultured (PMID 27099147)
- [palbociclib results in increased susceptibility to 2-(1H-indazol-4-yl)-6-(4-methanesulfonylpiperazin-1-ylmethyl)-4-morpholin-4-ylthieno(3,2-d)pyrimidine] which results in increased cell death, in B-Lymphocytes, Cell Line, Tumor (PMID 23676220)
- [palbociclib results in increased susceptibility to idelalisib] which results in increased cell death, in B-Lymphocytes, Cell Line, Tumor (PMID 23676220)
- [palbociclib results in increased susceptibility to SGI 1776] which results in increased cell death, in Blood, Cell Line, Tumor (PMID 27099147)
- [palbociclib results in increased susceptibility to SMI-4a compound] which results in increased cell death, in Blood, Cell Line, Tumor (PMID 27099147)
- RB1 protein affects the reaction [[palbociclib results in increased susceptibility to idelalisib] which results in increased cell death], in B-Lymphocytes, Cell Line, Tumor (PMID 23676220)
- 2-(5-benzo(1,3)dioxol-5-yl-2-tert-butyl-3H-imidazol-4-yl)-6-methylpyridine hydrochloride promotes the reaction [palbociclib results in decreased cell population proliferation], in Pancreas, Cell Line, Tumor (PMID 22869556)
- 3-(8-amino-1-(2-phenylquinolin-7-yl)imidazo(1,5-a)pyrazin-3-yl)-1-methylcyclobutanol promotes the reaction [palbociclib results in decreased cell population proliferation], in Pancreas, Cell Line, Tumor (PMID 24986516)
- [(4-((1-(3-fluorophenyl)methyl)-1H-indazol-5-ylamino)-5-methylpyrrolo(2,1-f)(1,2,4)triazin-6-yl)carbamic acid 3-morpholinylmethyl ester co-treated with palbociclib] results in decreased cell population proliferation, in Breast, Cell Line, Tumor (PMID 25221644)
- (5-(2,4-bis((3S)-3-methylmorpholin-4-yl)pyrido(2,3-d)pyrimidin-7-yl)-2-methoxyphenyl)methanol promotes the reaction [palbociclib results in decreased cell population proliferation], in Pancreas, Cell Line, Tumor (PMID 24986516)
- 5-((5-fluoro-2-oxo-1,2-dihydro-3H-indol-3-ylidene)methyl)-N-(2-hydroxy-3-morpholin-4-ylpropyl)-2,4-dimethyl-1H-pyrrole-3-carboxamide promotes the reaction [palbociclib results in decreased cell population proliferation], in Blood, Cell Line, Tumor (PMID 17537993)
- BMS 754807 promotes the reaction [palbociclib results in decreased cell population proliferation], in Pancreas, Cell Line, Tumor (PMID 24986516)
- CDK4 protein inhibits the reaction [palbociclib results in decreased cell population proliferation], in Neuroglia, Tumor Cells, Cultured (PMID 22711607)
